Curated chemical-gene interactions, Comparative Toxicogenomics Database
Organism: Danio rerio

The compound results in decreased expression of mRNA:
- adra2c, apoa4a, ciarta, cry2, cry5, dbpa, ddb2, gja13.1, hsf2, nr1d1, srd5a2a, tefa (PMID 32255618)
- mir146a (PMID 34704739)
- MIR375 (PMID 36538765)
- pold1 (PMID 33120273)

The compound results in increased expression of mRNA:
- fen1, lig1, ogg1, parp1, pcna (PMID 33120273)
- bmal1b, cdc34b, mxd3, nfil3-5 (PMID 32255618)
- prpf3 (PMID 36538765)
- traf6 (PMID 34704739)

The compound results in increased expression of protein:
- prpf3 (PMID 36538765)
- traf6 (PMID 34704739)

Interactions in context:
- [Dietary Fats co-treated with Ethanol co-treated with the compound] affects the expression of AHR2 mRNA (PMID 33022287)
- [Dietary Fats co-treated with Ethanol co-treated with the compound] affects the expression of CP mRNA (PMID 33022287)
- [Dietary Fats co-treated with Ethanol co-treated with the compound] affects the expression of CYP4T8 mRNA (PMID 33022287)
- the compound binds to and results in increased activity of ESR2B protein (PMID 33049310)
- [Dietary Fats co-treated with Ethanol co-treated with the compound] affects the expression of RELA mRNA (PMID 33022287)
- [Dietary Fats co-treated with Ethanol co-treated with the compound] affects the expression of TFA mRNA (PMID 33022287)
- the compound binds to and results in increased activity of THRB protein (PMID 33049310)

Effects on cell and tissue processes:
- [bisphenol A co-treated with the compound co-treated with nonylphenol co-treated with fucosterol] affects embryonic body morphogenesis, in Body Regions (PMID 27107150)
- the compound affects embryonic body morphogenesis, in Body Regions (PMID 27107150)
- [bisphenol A co-treated with the compound co-treated with nonylphenol co-treated with fucosterol] affects head morphogenesis, in Head (PMID 27107150)
- the compound results in increased negative regulation of heart rate, in Zygote, Embryo, Nonmammalian (PMID 33120273)
- the compound results in increased negative regulation of superoxide dismutase activity, in Zygote, Embryo, Nonmammalian (PMID 33120273)
- the compound results in increased positive regulation of base-excision repair, in Zygote, Embryo, Nonmammalian (PMID 33120273)
- the compound results in decreased positive regulation of developmental growth, in Tail (PMID 27107150)
- the compound results in decreased positive regulation of developmental growth, in Yolk Sac (PMID 27107150)
- the compound results in decreased positive regulation of developmental growth, in Torso (PMID 27107150)
- the compound results in increased positive regulation of reactive oxygen species biosynthetic process, in Zygote, Embryo, Nonmammalian (PMID 33120273)
- the compound results in increased positive regulation of response to oxidative stress, in Zygote, Embryo, Nonmammalian (PMID 33120273)

Compound: Diethylhexyl Phthalate (MeSH D004051)
